Programmed cell death and cell engulfment
Organism: Caenorhabditis elegans. WikiPathways WP2231.
Classified as: phagocytosis pathway; apoptotic cell death pathway

A model of cell engulfment resulting in apoptotis.

Steps of the pathway (the order is not curated; it follows the arrows of the diagram):
1. CELL-SPECIFIC REGULATORS OF DEATH DURING DEVELOPMENT stimulates EGL-1
2. CELL-SPECIFIC REGULATORS OF DEATH DURING DEVELOPMENT inhibits EGL-1
3. EGL-1 inhibits CED-4:CED-9 complex (In cells that are doomed to die, the death initiator EGL-1 binds to CED-9, causes a major CED-9 conformational change, and triggers the disassociation of CED-4 from CED-9.; PMID 18061982)
4. CED-9 binds EGL-1:CED-9 complex (High EGL-1 activity inhibits CED-9 activity, resulting in the activation of CED-4 and CED-3 and the commitment of a cell to the cell death fate (Horvitz, 2003); PMID 18061982)
5. CED-4 leads to CED-4 (Released CED-4 proteins translocate to perinuclear membranes and undergo oligomerization, which brings two CED-3 proenzymes to close proximity.; PMID 18061982)
6. 2xCED-4 complex is converted to Active CED-3 Protease (CED-3 proenzymes undergo autoproteolytic activation.; PMID 18061982)
7. Active CED-3 Protease leads to Unknown
8. Unknown leads to CED-7/ABC1
9. CED-3 inhibits CED-4:CED-9 complex
10. CED-1/SREC? leads to CED-6
11. CED-6 leads to actin polymerization
12. CED-6 leads to CED-10/Rac1:CED-5/DOCK180:CED-2/CrkII complex
13. CED-10/Rac1:CED-5/DOCK180:CED-2/CrkII complex leads to actin polymerization
14. CED-7 leads to CED-6
15. (CED-10/Rac1, CED-5/DOCK180, CED-2/CrkII, PSR-1?) leads to CED-10/Rac1:CED-5/DOCK180:CED-2/CrkII complex

Also drawn, without a connecting line: EOR-2 [hsn neuron]; EOR-1 [hsn neuron]; TRA-1 [hsn neuron]; CED-3; Active CED-3 Protease; HLH-2 [nsm sister cells]; HLH-3 [nsm sister cells]; CES-2 [nsm sister cells]; CES-1 [nsm sister cells]

Gene products (18): eor-2, tra-1, ced-4, ced-9, ced-10, ced-5, eor-1, ces-1, hlh-2, ces-2, hlh-3, egl-1, ced-6, ced-1, ced-2, ced-3, ced-7, psr-1

Diagram labels: Cell targetted for death; HSN NEURON; Nucleus; NSM SISTER CELLS; Integrins?; Engulfing Cell
References:
- Gumienny TL et al. (2001) How the worm removes corpses: the nematode C. elegans as a model system to study engulfment. Cell Death Differ. PMID 11536006
- Conradt B et al. (2005) Programmed cell death. WormBook. PMID 18061982